Implications of Gut Microbiota in Neurodegenerative Diseases
Implications of Gut Microbiota in Neurodegenerative Diseases. Haoming Zhang, et al. Front Immunol. 2022;13:785644. PMC8882587, F1

Microbiota modulates the gut–brain axis through its secretions, including microorganism-associated molecular patterns (MAMPs) and microbial metabolites. As the intestinal permeability decreased due to the microbial molecules, these molecules were involved in generalized gut–brain signaling, such as the immune-modulating pathway, endocrine signaling pathway, the neural signaling pathway, and the neuroendocrine signaling pathway. Neurotransmitter-like substances such as gamma-aminobutyric acid (GABA) directly influence the central nervous system (CNS) through nerve pathways; other gut-derived substances such as MAMPs and short-chain fatty acids (SCFAs) influence the CNS by decreasing blood–brain barrier (BBB) permeability. Furthermore, these microbial molecules activate immune resident cells or neuron cells, which accelerate neurodegenerative disease (ND) physiopathology.

Automatic matches of the figure's words to Homo sapiens gene names (unchecked): GCG, GLP1R, ZGLP1, EEC1, PYY, CD4, CD79A, IRF6, FZD4, NMUR1, LPAR3, LGR6, MRGPRX3, MRGPRX4, GPR151, OXER1, GPRC6A, MRGPRX1, VN1R17P, GPR166P, GRM1, GRM2, GRM3, GRM4, GRM5, GRM6, GRM7, GRM8, CASR, GABBR1, GABBR2, GPR156, GPR158, GPR179, GPRC5A, GPRC5B, GPRC5C, GPRC5D
